Kinase: Pdgfrb (platelet derived growth factor receptor beta)
Organism: Rattus norvegicus
Source: PhosphoSitePlus kinase-substrate dataset
Notation: residue and position, then seven residues on each side, with modifiable residues in lower case

Substrates (2):
- Sh2b1 (SH2B adaptor protein 1): Y439 DRLSQGAyGGLSDRP (in vivo, mouse kinase)
- Pdgfrb (platelet derived growth factor receptor beta): Y1020 PNETDNDyIIPLPDP (in vivo); Y578 VSSDGHEyIYVDPVQ (in vivo); Y750 SKDESVDyVPMLDMK in PK_Tyr_Ser-Thr (in vivo); Y715 CPPSTELySNALPVG in PK_Tyr_Ser-Thr (in vivo)
